An enzyme

Reaction
  S-adenosyl-L-methionine + 4-demethylwyosine37 in tRNAPhe = S-methyl-5'-thioadenosine + 7-[(3S)-3-amino-3-carboxypropyl]-4-demethylwyosine37 in tRNAPhe

Reactions in KEGG
  S-Adenosyl-L-methionine + 4-Demethylwyosine in tRNA(Phe) <=> 5'-Methylthioadenosine + 7-[(3S)-3-Amino-3-carboxypropyl]-4-demethylwyosine in tRNA(Phe) (R10611)

Substrates
  S-adenosyl-L-methionine; 4-demethylwyosine37 in tRNAPhe

Products
  S-methyl-5'-thioadenosine; 7-[(3S)-3-amino-3-carboxypropyl]-4-demethylwyosine37 in tRNAPhe

The enzyme described above: tRNAPhe (4-demethylwyosine37-C7) aminocarboxypropyltransferase
EC 2.5.1.114
Class: Transferases > Transferring alkyl or aryl groups, other than methyl groups > Transferring alkyl or aryl groups, other than methyl groups (only sub-subclass identified to date)
Systematic name: S-adenosyl-L-methionine:tRNAPhe (4-demethylwyosine37-C7)-[(3S)-3-amino-3-carboxypropyl]transferase
Also called: TYW2; tRNA-yW synthesizing enzyme-2; TRM12 (gene name); taw2 (gene name)

Comment
  The enzyme, which is found in all eukaryotes and in the majority of Euryarchaeota (but not in the Crenarchaeota), is involved in the hypermodification of the guanine nucleoside at position 37 of tRNA leading to formation of assorted wye bases. This modification is essential for translational reading-frame maintenance. The eukaryotic enzyme is involved in biosynthesis of the tricyclic base wybutosine, which is found only in tRNAPhe.

Orthologs
  tRNA wybutosine-synthesizing protein 2 (TRM12, TYW2, K07055): human TYW2; budding yeast TRM12

History
  EC 2.5.1.114 created 2013

References
  Umitsu M et al. Structural basis of AdoMet-dependent aminocarboxypropyl transfer reaction catalyzed by tRNA-wybutosine synthesizing enzyme, TYW2. Proc Natl Acad Sci U S A 106:15616-21 (2009) PMID:19717466
  Rodriguez V et al. Structure-function analysis of human TYW2 enzyme required for the biosynthesis of a highly modified Wybutosine (yW) base in phenylalanine-tRNA. PLoS One 7:e39297 (2012) PMID:22761755
  de Crecy-Lagard V et al. Biosynthesis of wyosine derivatives in tRNA: an ancient and highly diverse pathway in Archaea. Mol Biol Evol 27:2062-77 (2010) PMID:20382657
